DYNLL1: pathway-derived functional interactions
Reactome functional interaction network. Organism: Homo sapiens.

- DYNLL1 acts on [activation, same complex] HSP90AA1.
- DYNLL1 acts on [activation] AR, FKBP4, HSP90AB1, NR3C1, NR3C2, PGR, PTGES3.
- DYNLL1 acts on [catalysis] RAB8A.
- DYNLL1 is acted on by [activation] RAB18, RAB3GAP1, RAB3GAP2, SEPTIN2.
- DYNLL1 is acted on by [catalysis, same complex, shared input] PLK1.
- DYNLL1 is acted on by [catalysis, same complex] CDK1.
- DYNLL1 is acted on by [catalysis] ATG101, ATG13, CCNB1, CCNB2, ESPL1, MAPK8, PRKAA1, PRKAA2, PRKAB1, PRKAB2, PRKAG1, PRKAG2, PRKAG3, RB1CC1, ULK1.
- DYNLL1 is functionally linked, without direction, to [same complex, same reaction, shared input] CDC42, DIAPH2, NDEL1, PAFAH1B1.
- DYNLL1 is functionally linked, without direction, to [same complex, shared input] ACTR10, ACTR1A, AHCTF1, AHI1, AJUBA, AMBRA1, ANK1, ANK2, ANK3, ARCN1, ARL13B, ATG14, AURKB, B9D1, B9D2, BECN1, BET1, BICD1, BIRC5, BORA, BUB1, BUB1B, BUB3, C2CD3, CAPZA1, CAPZA2, CAPZA3, CAPZB, CC2D2A, CD55, CD59, CDC20, CDCA5, CDCA8, CENPA, CENPC, CENPE, CENPF, CENPH, CENPI, CENPK, CENPL, CENPM, CENPN, CENPO, CENPP, CENPQ, CENPS, CENPT, CENPU, CEP164, CEP83, CEP89, CETN1, CFTR, CKAP5, CLASP1, CLASP2, CLIP1, CLUAP1, COPA, COPB1, COPB2, COPE, COPG1, COPG2, COPZ1, COPZ2, DCTN1, DCTN2, DCTN3, DCTN4, DCTN5, DCTN6, DSN1, DYNC1H1, DYNC1I1, DYNC1I2, DYNC1LI1, DYNC1LI2, EML4, ERCC6L, FBF1, FOLR1, GALNT1, GALNT2, HDAC6, HMMR, IFT122, IFT140, IFT172, IFT20, IFT22, IFT25, IFT27, IFT43, IFT46, IFT52, IFT56, IFT57, IFT70B, IFT74, IFT80, IFT81, IFT88, INCENP, INS, ITGB3BP, KDELR1, KIF18A, KIF2A, KIF2B, KIF2C, KIF3A, KIF3B, KIF3C, KIFAP3, KNL1, KNTC1, MAD1L1, MAD2L1, MAPRE1, MARK4, MIS12, MKS1, MZT1, MZT2A, MZT2B, NDC80, NDE1, NEDD1, NME7, NPHP1, NPHP4, NSL1, NUDC, NUF2, NUMA1, NUP107, NUP133, NUP160, NUP37, NUP43, NUP85, NUP98, PARK7, PCNT, PDS5A, PDS5B, PIK3C3.
- DYNLL1 is functionally linked, without direction, to [same complex, shared input] PIK3R4, PMF1, PPP1CC, RAB11A, RAB1B, RAB3IP, RAB6A, RAD21, RANBP2, RANGAP1, RCC2, RPGRIP1L, RPS27, RPS27A, SCLT1, SEC13, SEH1L, SGO1, SGO2, SKA1, SKA2, SMC1A, SMC3, SPC24, SPC25, SPDL1, SPTA1, SPTAN1, SPTB, SPTBN1, SPTBN2, SPTBN4, SPTBN5, STAG1, STAG2, TAOK1, TCTN1, TCTN2, TCTN3, TMED10, TMED2, TMED3, TMED7, TMED9, TMEM216, TMEM67, TPX2, TRAF3IP1, TTBK2, TTC21B, TUBG1, TUBG2, TUBGCP2, TUBGCP3, TUBGCP4, TUBGCP5, TUBGCP6, UBA52, UBB, UBC, USO1, WAPL, WDR19, WDR35, XPO1, YKT6, ZW10, ZWILCH, ZWINT.
- DYNLL1 is functionally linked, without direction, to [same complex] AKAP9, ALMS1, AURKA, BCL2L11, CCP110, CDK5RAP2, CEP131, CEP135, CEP152, CEP162, CEP192, CEP250, CEP290, CEP41, CEP43, CEP57, CEP63, CEP70, CEP72, CEP76, CEP78, CEP97, CETN2, CNTRL, CPAP, CSNK1D, CSNK1E, DYNC2H1, DYNC2I1, DYNC2I2, DYNC2LI1, HAP1, HAUS1, HAUS2, HAUS3, HAUS4, HAUS5, HAUS6, HAUS7, HAUS8, HTT, IQCB1, KIF24, NEK2, NINL, ODF2, OFD1, PCM1, PLK4, PPP2R1A, PRKACA, PRKAR2B, SDCCAG8, SFI1, SSNA1, TUBA1A, TUBA4A, TUBB, TUBB1, TUBB2A, TUBB2B, TUBB3, TUBB4A, TUBB4B, TUBB6, TUBB8, YWHAE, YWHAG.
- DYNLL1 is functionally linked, without direction, to [shared input] AAAS, ACTR1B, COG1, COG2, COG3, COG4, COG5, COG6, COG7, COG8, DYNLL2, GOLGA2, GOLGB1, GORASP1, HLA-DPA1, HLA-DPB1, HLA-DQA1, HLA-DQA2, HLA-DQB1, HLA-DQB2, HLA-DRA, HLA-DRB1, HLA-DRB3, HLA-DRB4, HLA-DRB5, KIF11, KIF15, KIF22, KIF23, KIF26A, KIF4A, KIF4B, KIF5A, KLC1, KLC2, NDC1, NUP153, NUP155, NUP188, NUP205, NUP210, NUP214, NUP35, NUP42, NUP50, NUP54, NUP58, NUP62, NUP88, NUP93, OSBPL1A, POM121, POM121C, RAB7A, RACGAP1, RAE1, RILP, TMEM115, TPR.